AURKA
Xenopus laevis, iPTMnet

Note: the organism is that of the substrates

Substrates (phosphorylation sites) (1):
- tacc3.S (transforming acidic coiled-coil containing protein 3 S homeolog): S33 (UniProt); S620 (UniProt); S626 (UniProt); PMID 16172205
